(S)-4-deoxygadusol (cpd32789) in ModelSEED biochemistry

formula C8H11O5, charge -1, mass 188.18; SMILES COC1=C([O-])C[C@@](O)(CO)CC1=O; InChIKey ZONRIYAALKITGT-QMMMGPOBSA-M

MetaCyc CPD-18779

Formed in:
- S-Adenosyl-L-methionine + (5S)-2,3,5-trihydroxy-5-(hydroxymethyl)cyclohex-2-en-1-one <=> S-Adenosyl-homocysteine + H+ + (S)-4-deoxygadusol (rxn44246)
- (R)-4-deoxygadusol <=> (S)-4-deoxygadusol (rxn46989)
Consumed in:
- ATP + Glycine + (S)-4-deoxygadusol => ADP + Phosphate + H+ + mycosporine glycine (rxn44439)